Pathway figure: Biological effects of ozone
Paper: Ozone protects against ischemia-reperfusion injury: molecular mechanisms. Guixu Liu, et al. Front Pharmacol. 2026 Apr 29;17(NA). PMC13168906, F2
Possible Homo sapiens genes, matched automatically to the figure's text: NLRP3, TLR4, SOCS3, BAX, MAF, CAT, MTOR, APP, GPX4, TRPC6

Caption: Schematic diagram of the biological effects of ozone. The central circle, representing an ozone molecule passing through the cell membrane, illustrates the generation of second messengers in the extracellular space following ozone administration. The two lower circles, indicated by arrows and not passing through the cell membrane, represent the biological effects of ozone acting directly on cells and blood. (A) Protective effects of ozone on mitochondria. Ozone clears damaged mitochondria via the PINK1/Parkin pathway, while simultaneously alleviating mitochondrial damage caused by Ca2+ overload and excessive mPTP opening. (B) Low-dose ozone primarily enhances the body’s antioxidant stress resistance and alleviates oxidative stress by activating the Nrf2 pathway, while also mitigating mitochondrial damage. (C) Ozone can suppress inflammatory responses caused by NF-κB activation and stimulate SOCS3 to further reduce inflammation. Ozone can also alleviate inflammatory responses by regulating immune cells. (D) Ozone reduces programmed cell death in organ cells and minimizes cellular damage by activating the Nrf2/HO-1 pathway, the Nrf2/Slc7a11/GPX4 pathway, and the AMPK/mTOR pathway, while inhibiting the MAPK pathway, JNK, p38, ERK, and others. It also regulates the expression of apoptosis-related proteins such as caspase-3, Bcl, and Bax. (E) Ozone can directly activate cationic TRP channels on the cell membrane and oxidize the cell membrane to produce bioactive lipid oxidation products, thereby activating the p38 MAPK pathway, JNK, and others, and generating endogenous reactive oxygen species to exert beneficial biohemical effects. (F) Ozone can improve tissue oxygenation, increase oxygen release by red blood cells, and improve microcirculation. Red arrows indicate upregulation or activation, while blue arrows indicate inhibition
